beta-farnesene synthase
KEGG ortholog K22064
Symbol: CJFS
EC: 4.2.3.47

## Reactions catalysed
* trans,trans-Farnesyl diphosphate <=> beta-Farnesene + Diphosphate (R08695)

## Pathways
* Sesquiterpenoid and triterpenoid biosynthesis (map00909)
* Biosynthesis of secondary metabolites (map01110)
